Text mining of the figure suggests these Homo sapiens genes: NOS1, VIP, CPAMD8, NPR3, NOS3, ENO4, ARHGEF12, GC, PRKG1

Caption: Model of the interplay between VIP and NO and autoinhibition by NO. Activation of nNOS produces NO which stimulates the release of VIP from enteric neurons [,] but which also causes autoinhibition of nNOS in the presynaptic varicosity [,]. VIP activation of the NPR-C receptor on the smooth muscle cell causes Ca2+ influx which activates a membrane bound eNOS [,]. NO activates the cGMP signaling pathway leading to relaxation; however neither this pathway nor the co-product of eNOS activation, l-citrulline, appears to mediate the autoinhibition. It is possible that NO generated by nNOS in the enteric inhibitory neuron and which diffuses into the smooth muscle cell may also participate in autoinhibition of eNOS. Autoinhibition is depicted as occurring at the site of the membrane bound eNOS enzyme although an additional action upstream of eNOS cannot be completely ruled out.
Paper: Autoinhibition of endothelial nitric oxide synthase (eNOS) in gut smooth muscle by nitric oxide. John R. Grider, et al. Regul Pept. ;151(1-3):75-79. PMC4864723, F6
Pathway figure: Model of the interplay between VIP and NO and autoinhibition by NO
